MNXR169661: reaction in the MetaNetX namespace

Reaction: (9Z)-octadecenoate + glycine = N-(9Z-octadecenoyl)glycine + H2O
Mass and charge balanced.
Compounds:
- (9Z)-octadecenoate (MNXM1364393; chebi:30823), C18H33O2, charge -1, SMILES CCCCCCCC/C=C\CCCCCCCC(=O)[O-]
- glycine (MNXM29; chebi:57305), C2H5NO2, charge 0, SMILES [NH3+]CC(=O)[O-]
- N-(9Z-octadecenoyl)glycine (MNXM65473; chebi:133992), C20H36NO3, charge -1, SMILES CCCCCCCC/C=C\CCCCCCCC(=O)NCC(=O)[O-]
- H2O (WATER; mnx:WATER), H2O, charge 0, SMILES [H]O[H]

The same reaction in each source database:
- Rhea 51316: (9Z)-octadecenoate + glycine = N-(9Z-octadecenoyl)glycine + H2O
